Drug: Ertiprotafib (USAN/INN)
KEGG drug D04050

## Properties
- Formula: C31H27BrO3S
- Exact mass: 558.0864
- Mol weight: 559.51

## Efficacy
- Antidiabetic, Protein tyrosine phosphatase 1B inhibitor

## Targets
- PTPN1
- IKBKB

## Pathways of the targets
- Insulin signaling pathway (hsa04910)
- Type II diabetes mellitus (hsa04930)
- Insulin resistance (hsa04931)

## Classification
- Target-based classification of drugs > Protein kinases > Serine/threonine kinases > Other > IKBKB
- Target-based classification of drugs > Enzymes > Hydrolases (EC3) > Phosphatases > PTPN1

## Comment
- Treatment of non-insulin dependent diabetes (protein tyrosine phosphatase 1B inhibitor)

## Cross-references
- CAS: 251303-04-5
- PubChem: 47206012
- LigandBox: D04050
